ModelSEED biochemistry: compounds

N1-benzyloxycarbonyl-L-lysine (cpd46867): formula C14H20N2O4, charge 0, mass 280.323; SMILES [NH3+]CCCC[C@H](NC(=O)OCc1ccccc1)C(=O)[O-]; InChIKey OJTJKAUNOLVMDX-LBPRGKRZSA-N; synonyms N1-Z-lysine; Nalpha-Z-lysine; Nalpha-benzyloxycarbonyl-L-lysine; MetaCyc CPD-25239
oxoarsinite (cpd46868): formula AsO2, charge -1, mass 106.92; SMILES O=[As][O-]; InChIKey XHTRYVMKFMUJLU-UHFFFAOYSA-M; synonyms m-arsenite; dioxoarsenate; meta-arsenite; MetaCyc CPD-24317; reaction: Arsenite => H2O + oxoarsinite (rxn58260)
hexafluorophosphate (cpd46870): formula F6P, charge -1, mass 144.964; SMILES F[P-](F)(F)(F)(F)F; InChIKey LJQLCJWAZJINEB-UHFFFAOYSA-N; MetaCyc CPD-21744
octicidin (cpd46871): formula C5H14N4O6PS, charge -1, mass 289.223; SMILES NP(=O)(NCCC[C@H]([NH3+])C(=O)[O-])NS(=O)(=O)[O-]; InChIKey MDGVOXPIIICZEK-JWNGCDDMSA-M; MetaCyc CPD-22142
5'-O-{(3-acetylaminopropoxy)[L-alpha-aspartyl)amino]phosphoryl}adenosine (cpd46872): formula C19H28N8O10P, charge -1, mass 560.459; SMILES CC(=O)NCCCOP(=O)(NC(=O)[C@@H](N)CC(=O)[O-])OC[C@H]1O[C@@H](n2cnc3c(N)ncnc32)[C@H](O)[C@@H]1O; InChIKey SRGGWDBELHSPRT-SKKKTQAZSA-M; MetaCyc CPD-25936; reaction: Acetyl-CoA + 5'-O-{(3-aminopropoxy)[L-alpha-aspartyl)amino]phosphoryl}adenosine <=> CoA + H+ + 5'-O-{(3-acetylaminopropoxy)[L-alpha-aspartyl)amino]phosphoryl}adenosine (rxn57020)
3-thia-L-glutamate (cpd46873): formula C4H6NO4S, charge -1, mass 164.156; SMILES [NH3+][C@@H](SCC(=O)[O-])C(=O)[O-]; InChIKey FDUUQONQQWJTKJ-VKHMYHEASA-M; synonyms 2-{[(S)-amino(carboxy)methyl]sulfanyl}acetate; 3-thiaglutamate; MetaCyc CPD-25469; reaction: H2O + a [protein] C-terminal L-alaninyl-thia-L-glutamate <=> a [protein] C-terminal L-alanine + 3-thia-L-glutamate (rxn58566)
metasilicate (cpd46877): formula HO3Si, charge -1, mass 76.083; SMILES O=[Si]([O-])O; InChIKey CZCCPIFBHQBNFG-UHFFFAOYSA-N; MetaCyc CPD-24360
D,L-propargylglycine (cpd46878): formula C5H7NO2, charge 0, mass 113.116; SMILES C#CCC([NH3+])C(=O)[O-]; InChIKey DGYHPLMPMRKMPD-UHFFFAOYSA-N; MetaCyc CPD-22520
3-nitro-L-tyrosine (cpd46879): formula C9H9N2O5, charge -1, mass 226.188; SMILES [NH3+][C@@H](Cc1ccc([O-])c([N+](=O)[O-])c1)C(=O)[O-]; InChIKey FBTSQILOGYXGMD-LURJTMIESA-M; synonyms (2S)-2-amino-3-(4-hydroxy-3-nitrophenyl)propanoic acid; 3-nitrotyrosine; L-3-nitrotyrosine; META-NITRO-TYROSINE; MetaCyc CPD-25868
metavanadate (cpd46881): formula O3V, charge -1, mass 98.938; SMILES [O]=[V](=[O])[O-]; InChIKey ALTWGIIQPLQAAM-UHFFFAOYSA-N; synonyms VO3(1); trioxovanadate; vanadate(V); MetaCyc CPD-22911
N6-benzyloxycarbonyl-L-lysine (cpd46882): formula C14H20N2O4, charge 0, mass 280.323; SMILES [NH3+][C@@H](CCCCNC(=O)OCc1ccccc1)C(=O)[O-]; InChIKey CKGCFBNYQJDIGS-LBPRGKRZSA-N; synonyms N6-Z-lysine; Nepsilon-Z-lysine; Nepsilon-benzyloxycarbonyl-L-lysine; MetaCyc CPD-25238
antimonate(1-) (cpd46885): formula H2O4Sb, charge -1, mass 187.773; SMILES [O]=[Sb]([O-])([OH])[OH]; InChIKey JCPLSHWCQUYGTN-UHFFFAOYSA-L; synonyms dihydrogen antimonate; MetaCyc CPD-24387
orthosilicate (cpd46886): formula H4O4Si, charge 0, mass 92.083; SMILES O[Si](O)(O)O; InChIKey RMAQACBXLXPBSY-UHFFFAOYSA-N; synonyms SiO44-; silicate; tetraoxidosilicate(4-); MetaCyc CPD-22965
(3R)-3-(tetradecanoyloxy)octadecanoate (cpd46887): formula C32H61O4, charge -1, mass 509.831; SMILES CCCCCCCCCCCCCCC[C@H](CC(=O)[O-])OC(=O)CCCCCCCCCCCCC; InChIKey FZCPHQAUKGBPEK-SSEXGKCCSA-M; MetaCyc CPD-24810; reaction: H2O + alpha-D-Kdo-(2->6)-4'-dephospho-1-PEtN-lipid A (H. pylori) => H+ + alpha-D-Kdo-(2->6)-tetra-acylated lipid A (H. pylori) + (3R)-3-(tetradecanoyloxy)octadecanoate (rxn59164)
(3R)-3-(tetradecanoyloxy)tetradecanoate (cpd46888): formula C28H53O4, charge -1, mass 453.724; SMILES CCCCCCCCCCCCCC(=O)O[C@H](CCCCCCCCCCC)CC(=O)[O-]; InChIKey IYESSKQVAKTOQB-AREMUKBSSA-M; MetaCyc CPD1R65-6; reaction: H2O + Diphosphoryl hexaacyl lipid A => H+ + (3R)-3-(tetradecanoyloxy)tetradecanoate + 4-acylated lipid A (Salmonella) (rxn57209)
lipid A (P. gingivalis, tetra-acylated 1449 form) (cpd46889): formula C78H147N2O19P, charge -2, mass 1447.995; SMILES CCCCCCCCCCCCCCCC(=O)O[C@H](CCCCCCCCCCCC(C)C)CC(=O)N[C@H]1[C@H](OC[C@H]2O[C@H](OP(=O)([O-])[O-])[C@H](NC(=O)C[C@H](O)CCCCCCCCCCCC(C)C)[C@@H](OC(=O)C[C@H](O)CCCCCCCCCCCCC)[C@@H]2O)O[C@H](CO)[C@@H](O)[C@@H]1O; InChIKey PLELIMGHEDFXFZ-NBRCXRRESA-L; MetaCyc CPD-24228
3-acetamido-2,3-dideoxy-2-(seryl)amino-alpha-D-glucuronamide (cpd46890): formula C11H21N4O7, charge 1, mass 321.31; SMILES CC(=O)N[C@H]1[C@H](O)[C@@H](C(N)=O)O[C@H](O)[C@@H]1NC(=O)[C@@H]([NH3+])CO; InChIKey IMVHIJQQWJZFKU-CUNWNXEVSA-O; synonyms 2-N-seryl,3-N-acetylglucuronamide; 3-N-acetyl,2-N-serylglucuronamide; Glc(2NSer)(3NAc)AN; MetaCyc CPD-24136
lipid A (Brucella abortus) (cpd46891): formula C116H218N4O24P2, charge -4, mass 2114.958; SMILES CCCCCCCCCCCCCCCC(=O)O[C@H](CCCCCCCCCCCCC)CC(=O)N[C@@H]1[C@@H](NC(=O)C[C@@H](CCCCCCCCC)OC(=O)CCCCCCCCCCCCCCC)[C@H](OC[C@H]2O[C@H](OP(=O)([O-])[O-])[C@H](NC(=O)C[C@@H](CCCCCCCCC)OC(=O)CCCCCCCCCCCCCCC)[C@@H](NC(=O)C[C@H](O)CCCCCCCCCCCCC)[C@@H]2O)O[C@H](CO)[C@H]1OP(=O)([O-])[O-]; InChIKey CKBAXKXHQXDFFC-VDFAKFAASA-J; MetaCyc CPD2B4Q-5
methyl phenylglyoxalate (cpd46892): formula C9H8O3, charge 0, mass 164.16; SMILES COC(=O)C(=O)c1ccccc1; InChIKey YLHXLHGIAMFFBU-UHFFFAOYSA-N; synonyms methyl benzoylformate; methyl oxophenylacetate; MetaCyc CPD-23541
lipid A (P. gingivalis, penta-acylated 1690 form) (cpd46893): formula C93H175N2O21P, charge -2, mass 1688.38; SMILES CCCCCCCCCCCCCCCC(=O)O[C@H](CCCCCCCCCCCC(C)C)CC(=O)N[C@H]1[C@H](OC[C@H]2O[C@H](OP(=O)([O-])[O-])[C@H](NC(=O)C[C@H](O)CCCCCCCCCCCC(C)C)[C@@H](OC(=O)C[C@H](O)CCCCCCCCCCCCC)[C@@H]2O)O[C@H](CO)[C@@H](O)[C@@H]1OC(=O)C[C@H](O)CCCCCCCCCC(C)C; InChIKey MXVLGIFGGBMKJR-BNZJNQGHSA-L; MetaCyc CPD-1283
tetra-acylated 1-PEtN-lipid A (H. pylori) (cpd46894): formula C82H158N3O19P, charge 0, mass 1521.133; SMILES CCCCCCCCCCCCCCCCCC(=O)O[C@H](CCCCCCCCCCCCC)CC(=O)N[C@H]1[C@H](OC[C@H]2O[C@H](OP(=O)([O-])OCC[NH3+])[C@H](NC(=O)C[C@H](O)CCCCCCCCCCCCCCC)[C@@H](OC(=O)C[C@H](O)CCCCCCCCCCCCC)[C@@H]2O)O[C@H](CO)[C@@H](O)[C@@H]1O; InChIKey UWWVQZZBIWQWSN-SQFYQTHXSA-N; MetaCyc CPD2DNV-23
lipid A (P. gingivalis, tetra-acylated 1435 form) (cpd46895): formula C77H145N2O19P, charge -2, mass 1433.968; SMILES CCCCCCCCCCCCCCCC(=O)O[C@H](CCCCCCCCCCCC(C)C)CC(=O)N[C@H]1[C@H](OC[C@H]2O[C@H](OP(=O)([O-])[O-])[C@H](NC(=O)C[C@H](O)CCCCCCCCCCCC(C)C)[C@@H](O)[C@@H]2O)O[C@H](CO)[C@@H](O)[C@@H]1OC(=O)C[C@H](O)CCCCCCCCCC(C)C; InChIKey UADBSWOFGAVWDL-FSDYSABGSA-L; MetaCyc CPD-24227
lipid A (Vibrio cholerae serogroup O1 El Tor) (cpd46896): formula C90H166N2O26P2, charge -4, mass 1754.247; SMILES CCCCCCCCCCCCCC(=O)O[C@H](CCCCCCCCCCC)CC(=O)N[C@H]1[C@H](OC[C@H]2O[C@H](OP(=O)([O-])[O-])[C@H](NC(=O)C[C@H](O)CCCCCCCCCCC)[C@@H](OC(=O)C[C@H](O)CCCCCCCCC)[C@@H]2O)O[C@H](CO)[C@@H](OP(=O)([O-])[O-])[C@@H]1OC(=O)C[C@@H](CCCCCCCCC)OC(=O)C[C@H](O)CCCCCCCCC; InChIKey LPQSAHHXMSQLDG-KQTAWNBPSA-J; MetaCyc CPD2G6Z-3
4-acylated lipid A (Salmonella) (cpd46897): formula C66H122N2O22P2, charge -4, mass 1357.637; SMILES CCCCCCCCCCCC(=O)O[C@H](CCCCCCCCCCC)CC(=O)N[C@H]1[C@H](OC[C@H]2O[C@H](OP(=O)([O-])[O-])[C@H](NC(=O)C[C@H](O)CCCCCCCCCCC)[C@@H](OC(=O)C[C@H](O)CCCCCCCCCCC)[C@@H]2O)O[C@H](CO)[C@@H](OP(=O)([O-])[O-])[C@@H]1O; InChIKey CQNGICQUUZLGGK-CMUIDXLHSA-J; MetaCyc CPD1R65-5; reaction: H2O + Diphosphoryl hexaacyl lipid A => H+ + (3R)-3-(tetradecanoyloxy)tetradecanoate + 4-acylated lipid A (Salmonella) (rxn57209)
heptyl propanoate (cpd46898): formula C10H20O2, charge 0, mass 172.267; SMILES CCCCCCCOC(=O)CC; InChIKey BGYICJVBGZQOCY-UHFFFAOYSA-N; synonyms heptyl propionate; MetaCyc CPD-22641; reaction: NADPH + O2 + H+ + decan-3-one => H2O + NADP + heptyl propanoate (rxn60334)
finasteride (cpd46899): formula C23H36N2O2, charge 0, mass 372.55; SMILES CC(C)(C)NC(=O)[C@H]1CC[C@H]2[C@@H]3CC[C@H]4NC(=O)C=C[C@]4(C)[C@H]3CC[C@]12C; InChIKey DBEPLOCGEIEOCV-WSBQPABSSA-N; synonyms Propecia (brand name); Proscar (brand name); MetaCyc CPD-23992
indoprofen (cpd46900): formula C17H14NO3, charge -1, mass 280.302; SMILES CC(C(=O)[O-])c1ccc(N2Cc3ccccc3C2=O)cc1; InChIKey RJMIEHBSYVWVIN-UHFFFAOYSA-M; synonyms 1-Oxo-2-(p-((alpha-methyl)carboxymethyl)phenyl)isoindoline; 2-(4-(1-Carboxyethyl)phenyl)-1-isoindolinone; 2-[4-(1-oxo-1,3-dihydro-2H-isoindol-2-yl)phenyl]propanoic acid; K 4277; alpha-(4-(1-Oxo-2-isoindolinyl)phenyl)propionic acid; indoprofene; indoprofeno; indoprofenum; MetaCyc CPD-25156
novclobiocin 113 (cpd46901): formula C34H34ClN2O11, charge -1, mass 682.102; SMILES CC(C)=CCc1cc(C(=O)Nc2c([O-])c3ccc(O[C@@H]4OC(C)(C)[C@H](O)[C@@H](O)[C@H]4OC(=O)c4ccc(C)[nH]4)c(Cl)c3oc2=O)ccc1O; InChIKey REOCBGYLKWEBNJ-DBPUXHPHSA-M; MetaCyc CPD-25613
D-cycloserine phosphate (cpd46902): formula C3H6N2O5P, charge -1, mass 181.065; SMILES [NH3+][C@@H]1CON=C1OP(=O)([O-])[O-]; InChIKey SFMNESRSKJTEMJ-UWTATZPHSA-M; MetaCyc CPD0-2648
diclosan (cpd46903): formula C12H8Cl2O2, charge 0, mass 255.1; SMILES Oc1cc(Cl)ccc1Oc1ccc(Cl)cc1; InChIKey BYNQFCJOHGOKSS-UHFFFAOYSA-N; synonyms 4,4'-dichlolo-2-hydroxydiphenyl ether; 5-chloro-2-(4-chlorophenoxy)phenol; soneclosan; MetaCyc CPD-24915
5-bromo-4-chloro-3-indolyl sulfate (cpd46904): formula C8H4BrClNO4S, charge -1, mass 326.549; SMILES O=S(=O)([O-])Oc1c[nH]c2ccc(Br)c(Cl)c12; InChIKey KZKSBQXQOQUOQO-UHFFFAOYSA-M; synonyms 5-bromo-4-chloro-1H-indol-3-yl hydrogen sulfate; 5-bromo-4-chloroindoxyl sulfate; MetaCyc CPD-22281
perimycin A (cpd46905): formula C59H89N2O17, charge 1, mass 1098.355; SMILES CNc1ccc(C(=O)CC(O)CCC(C)C2OC(=O)CC(O)CC(O)CC(O)CC(O)CC(O)CC(=O)CC(=O)CC(O)C(C)C(O)CC(OC3O[C@H](C)[C@@H]([NH3+])[C@H](O)[C@@H]3O)/C=C/C=C/C=C/C=C/C=C/C=C/C=C/C2C)cc1; InChIKey GSWYPRIXRMTTKI-HIWSXIMWSA-O; MetaCyc CPD-24119
porothramycin (cpd46907): formula C18H21N3O4, charge 0, mass 343.382; SMILES COc1cccc2c1N[C@H](O)C1CC(/C=C/C(=O)N(C)C)=CN1C2=O; InChIKey OQMYRVPMCIOFHL-GCOHUWJYSA-N; MetaCyc CPD-25732
roseophilin (cpd46908): formula C27H33ClN2O2, charge 0, mass 453.023; SMILES COc1cc(-c2[nH]ccc2Cl)oc1C1=C2N=C3C=C2[C@H](C(C)C)[C@H]1CCCCCCCC3; InChIKey AKRWVQHAEBBOTI-WZONZLPQSA-N; synonyms (4R,5R)-6-[5-(3-chloro-1H-pyrrol-2-yl)-3-methoxy-2-furanyl]-4,5-dihydro-4-(1-methylethyl)-2,5-octanocyclopenta[b]pyrrole; MetaCyc CPD-23500
avermectin A2b (cpd46910): formula C48H74O14, charge 0, mass 875.104; SMILES CO[C@H]1C[C@H](O[C@H]2[C@H](C)O[C@@H](O[C@@H]3/C(C)=C/C[C@@H]4C[C@@H](C[C@]5(CC[C@H](C)[C@@H](C(C)C)O5)O4)OC(=O)[C@@H]4C=C(C)[C@@H](OC)[C@H]5OCC(=C/C=C/[C@@H]3C)[C@]54O)C[C@@H]2OC)O[C@@H](C)[C@@H]1O; InChIKey HVTWWKHJKYTJON-MUIHLSLFSA-N; MetaCyc CPD-25543
avermectin B2a (cpd46911): formula C48H74O14, charge 0, mass 875.104; SMILES CC[C@H](C)[C@H]1O[C@]2(CC[C@@H]1C)C[C@@H]1C[C@@H](C/C=C(\C)[C@@H](O[C@H]3C[C@H](OC)[C@@H](O[C@H]4C[C@H](O)[C@@H](O)[C@H](C)O4)[C@H](C)O3)[C@@H](C)/C=C/C=C3\CO[C@@H]4[C@H](OC)C(C)=C[C@@H](C(=O)O1)[C@]34O)O2; InChIKey UIWKSGVVECUGBV-HRYGJPIOSA-N; MetaCyc CPD-25544
sibanomicin (cpd46912): formula C23H32N3O5, charge 1, mass 428.507; SMILES CC/C=C1\CC2C=Nc3ccc(O[C@@H]4O[C@@H](C)[C@H]([NH2+]C)[C@@](C)(O)[C@H]4O)cc3C(=O)N2C1; InChIKey JEZZKSQFJNWDCY-ZQBBTFQLSA-O; MetaCyc CPD-25726
avermectin A1a (cpd46913): formula C49H74O14, charge 0, mass 887.115; SMILES CC[C@H](C)[C@H]1O[C@]2(C=C[C@@H]1C)C[C@@H]1C[C@@H](C/C=C(\C)[C@@H](O[C@H]3C[C@H](OC)[C@@H](O[C@H]4C[C@H](OC)[C@@H](O)[C@H](C)O4)[C@H](C)O3)[C@@H](C)/C=C/C=C3\CO[C@@H]4[C@H](OC)C(C)=C[C@@H](C(=O)O1)[C@]34O)O2; InChIKey AFSHKCWTGFDXJR-SQOHEDJBSA-N; MetaCyc CPD-25541
depalmitoyl-aculeacin A (cpd46914): formula C35H52N8O16, charge 0, mass 841.848; SMILES C[C@@H](O)[C@@H]1NC(=O)[C@@H](N)C[C@@H](O)[C@@H](O)NC(=O)[C@@H]2[C@@H](O)[C@@H](C)CN2C(=O)[C@H]([C@H](O)CC(N)=O)NC(=O)[C@H]([C@H](O)[C@@H](O)c2ccc(O)cc2)NC(=O)[C@@H]2C[C@@H](O)CN2C1=O; InChIKey OQUQQVUROXGXAN-GKPSQMIKSA-N; MetaCyc CPD-23314; reaction: H2O + Aculeacin A <=> H+ + Palmitate + depalmitoyl-aculeacin A (rxn60083)